Apc2 (MGI:MGI:1346052)
GO-CAM causal activity model. Organism: Mus musculus.

Annotated activities:
- Apc2 has beta-catenin binding [sequence orthology: GO_REF:0000008]
Other statements:
- Apc2 (part of catenin complex) [sequence orthology: GO_REF:0000008]